MNXR134385: 23,24-dihydrocucurbitacin:NADP+ delta23-oxidoreductase

Reaction: 23,24-dihydrocucurbitacin (MNXM4306) + NADP(+) (MNXM5) = cucurbitacin (MNXM4537) + NADPH (MNXM738702)
Not balanced or not checked.
EC numbers: 1.3.1.5 (cucurbitacin Delta(23)-reductase)

The same reaction in each source database:
- ModelSEED rxn02671 (23,24-dihydrocucurbitacin:NADP+ delta23-oxidoreductase; R03764): NADP + 23,24-Dihydrocucurbitacin = NADPH + H+ + Cucurbitacin
